MNXR166383: vitamin D3 24-hydroxylase

Reaction: 2 reduced [adrenodoxin] + calcitetrol + O2 = 2 oxidized [adrenodoxin] + (1S)-1,25-dihydroxy-24-oxocalciol + 2 H2O
Not balanced or not checked.
EC numbers: 1.14.15.16 (vitamin D3 24-hydroxylase)

The same reaction in each source database:
- Rhea 24972: calcitetrol + 2 reduced [adrenodoxin] + O2 + 2 H(+) = (1S)-1,25-dihydroxy-24-oxocalciol + 2 oxidized [adrenodoxin] + 2 H2O
